Possible Homo sapiens genes, matched automatically to the figure's text: SMAD4, SMAD3, INSR, PTEN, INS, PDK1, EGF, GRB2

Caption: Cell cycle at high altitudes (The purple boxes represent enzymes or genes, green box represent down-regulated). The pathway was visualized by the Adobe Illustrator software (https://www.adobe.com/cn/products/illustrator.html).
Paper: Molecular mechanisms detected in yak lung tissue via transcriptome-wide analysis provide insights into adaptation to high altitudes. Qianyun Ge, et al. Sci Rep. 2021;11:7786. PMC8032655, F6
Pathway figure: Cell cycle at high altitudes (The purple boxes represent enzymes or genes, green box represent down-regulated)
